Isoflavone-7-O-B-D-glucosides (cpd27316) in ModelSEED biochemistry

formula C21H11O8R9, charge 0; SMILES *c1oc2c(*)c(O[C@@H]3O[C@H](CO)[C@@H](O)[C@H](O)[C@H]3O)c(*)c(*)c2c(=O)c1-c1c(*)c(*)c(*)c(*)c1*

Synonyms: Isoflavone-7-O-beta-D-glucosides; a 7-hydroxyisoflavone 7-O-beta-D-glucoside; an isoflavone-7-O-beta-D-glucoside

MetaCyc Isoflavone-7-O-B-D-glucosides; ChEBI 140301

Formed in:
- Isoflavones + UDP-GLUCOSE <=> UDP + Isoflavone-7-O-B-D-glucosides (rxn19947, EC 2.4.1.170)
- UDP-glucose + Isoflavones <=> UDP + Isoflavone-7-O-B-D-glucosides (rxn46646)
- UDP-glucose + a 7-hydroxyisoflavone <=> UDP + Isoflavone-7-O-B-D-glucosides (rxn54080)